Caption: (A) Synaptic pruning in brain development serves to refine communication between functional areas by improving the signal-to-noise ratio. At early postnatal stage, Cajal-Retzius cells (C-R) that express 5-HT3A, respond to 5-HT by releasing reelin which, through the activation of the integrin signaling pathway, induces pruning of apical dendrites of pyramidal neurons (Pyr). (B) Pruning reduces unnecessary cross-talk with neighboring nodes (blue and red in typical development, Panel TD). However, in the presence of too many overlapping connections, distinct signals from neighboring communities may compete and interfere with each other, effectively creating noise and “confusion” within the network (blue and red in autism spectrum disorder, Panel ASD), while negatively affecting the development of long-distance connectivity, such as those between fronto-parietal regions for higher-order executive functions [adapted from , , and ], obtained by Elsevier (No. 5410821023270) under a creative commons license 3&4.
Paper: Autism spectrum disorders pathogenesis: Toward a comprehensive model based on neuroanatomic and neurodevelopment considerations. Athanasios Beopoulos, et al. Front Neurosci. 2022;16:988735. PMC9671112, F11
Pathway figure: Autism spectrum disorders pathogenesis: Toward a comprehensive model based on neuroanatomic and neurodevelopment considerations
